Pathway figure: CGAS-STING signaling pathway
Paper: Progress Update on STING Agonists as Vaccine Adjuvants. Yanru Shen, et al. Vaccines (Basel). 2025 Apr;13(4). PMC12030840, F1
Possible Homo sapiens genes, matched automatically to the figure's text: ATP8A2, MTG1, TBK1, NT5C, STING1, IRF3, NFKB1, TNFRSF10B

Caption: Mechanism of cGAS-STING signaling pathway. STING can be activated by both dsDNA and CDNs produced by pathogens. Activated STING transferred from the ER to the Golgi apparatus, where STING promotes the phosphorylation of IRF3 and NF-κB by TBK1. IRF3 and NF-κB then induce the production of type-I IFNs. These cytokines then promote the maturation of several immune cells such as dendritic cells, natural killer cells, T cells, and macrophages. dsDNA, double-strand DNA; CDNs, cyclic dinucleotides; TBK1, TANK-binding kinase 1; IRF3, interferon regulatory factor 3; NF-κB, nuclear factor kappa B
